Daxx (MGI:MGI:1197015)
GO-CAM causal activity model. Organism: Mus musculus.

Annotated activities:
- Daxx acts causally upstream of or within negative regulation of DNA-templated transcription [direct assay: PMID 12529400]
- Daxx acts causally upstream of or within regulation of multicellular organism growth [mutant phenotype: PMID 10444590]
- Daxx acts causally upstream of or within negative regulation of apoptotic process [mutant phenotype: PMID 10444590]
- Daxx acts causally upstream of or within regulation of DNA-templated transcription [sequence orthology: PMID 15878163]
- Daxx acts causally upstream of or within apoptotic signaling pathway [genetic interaction: PMID 12917339]
- Daxx acts causally upstream of or within positive regulation of apoptotic signaling pathway [direct assay: PMID 10684855]
- Daxx acts causally upstream of or within mitotic cytokinesis [mutant phenotype: PMID 15252119]
- Daxx has protein binding; input Pml [physical interaction: PMID 12529400]
- Daxx has protein binding; input Snw1 [physical interaction: PMID 15878163]
- Daxx has protein binding; input Hdac1 [physical interaction: PMID 12529400]
- Daxx has protein binding; input Atrx [physical interaction: PMID 15252119]
- Daxx has protein binding; input Hipk1 [physical interaction: PMID 12529400]
Other statements:
- Daxx (located in PML body) [direct assay: PMID 15252119]
- Daxx (located in heterochromatin) [direct assay: PMID 15252119]
- Daxx (located in nucleus) [direct assay: PMID 12529400]